Caption: Proposed β-mannan degradation pathway in B. cellulosilyticus. Polymeric β-mannans are depolymerized on the surface of B. cellulosilyticus by the endomannanase BcGH26B, and the products are imported into the cell by the SusC-SusD-like transporter proteins. In the periplasm, the galactosyl and acetyl decorations are removed by the α-galactosidase BcGH36 and the acetyl esterases BcCE7 and BcCE25. The mannanase BcGH26A generates mannobiose or short mannooligosaccharides, and the exoacting glucosidase BcGH3 removes glucose residues. Mono- and disaccharides are further transported into the cytosol by a sugar transporter. Mannobiose is epimerized to mannosyl-glucose by the epimerase. The phosphorylase BcGH130_1 phosphorolyses mannosyl-glucose to mannose-1-phosphate and glucose. The monosaccharides then enter glycolysis. The specific roles of GH5_2 and GH5_7 are not displayed due to the lack of functional information
Paper: Deacetylation
of β‑Mannans by Two Complementary
Carbohydrate Esterases from the Human Gut Microbe Bacteroides
cellulosilyticus
. Lars Jordhøy Lindstad, et al. Biochemistry. 2026 May 26;65(12). PMC13276840, F6
Pathway figure: Proposed Beta-mannan degradation pathway in B
